Organism: Homo sapiens
Source: DisGeNet, disease

Members (10):
- ALB, CCL1, CCL2, CCL7, CRP, CYP2C9, CYP2D6, DCN, NGF, THBS1

Category: Nephritis, Interstitial